Peroxisomal bifunctional enzyme (EHHADH, UniProt Q08426)

Organism: Homo sapiens
EC: 4.2.1.17; 5.3.3.8; 1.1.1.35

Reactions catalysed
2-ene-Valproic acid CoA + Water => 3-Hydroxyvalproic acid CoA

Reactions it takes part in
 => Hydroxymethylglutaryl-CoA synthase, mitochondrial + NADP-dependent malic enzyme + Cholesterol 7-alpha-monooxygenase + 7-alpha-hydroxycholest-4-en-3-one 12-alpha-hydroxylase + Sterol 26-hydroxylase, mitochondrial + Lipoprotein lipase + Long-chain-fatty-acid--CoA ligase 1 + Peroxisomal bifunctional enzyme + Cytochrome P450 4A11 + Non-specific lipid-transfer protein + Peroxisomal acyl-coenzyme A oxidase 2 + Carnitine O-palmitoyltransferase 2, mitochondrial + Long-chain specific acyl-CoA dehydrogenase, mitochondrial + Medium-chain specific acyl-CoA dehydrogenase, mitochondrial